phospho-heptosyl-phospho-heptosyl-heptosyl-kdo2-lipidA (cpd15550) in ModelSEED biochemistry

formula C131H230N2O63P4, charge -10, mass 2966.0; SMILES CCCCCCCCCCCCCC(=O)O[C@H](CCCCCCCCCCC)CC(=O)O[C@@H]1[C@@H](NC(=O)C[C@@H](CCCCCCCCCCC)OC(=O)CCCCCCCCCCC)[C@H](OC[C@H]2O[C@H](OP(=O)([O-])[O-])[C@H](NC(=O)C[C@H](O)CCCCCCCCCCC)[C@@H](OC(=O)C[C@H](O)CCCCCCCCCCC)[C@@H]2O)O[C@H](CO[C@]2(C(=O)[O-])C[C@@H](O[C@]3(C(=O)[O-])C[C@@H](O)[C@@H](O)[C@@H]([C@H](O)CO)O3)[C@@H](O[C@H]3O[C@H]([C@@H](O)CO)[C@@H](OP(=O)([O-])[O-])[C@H](O[C@@H]4O[C@H]([C@H](O)CO[C@H]5O[C@H]([C@@H](O)CO)[C@@H](O)[C@H](O)[C@@H]5O)[C@@H](OP(=O)([O-])[O-])[C@H](O)[C@@H]4O)[C@@H]3O)[C@@H]([C@H](O)CO)O2)[C@H]1OP(=O)([O-])[O-]; InChIKey MVYTXVAKEAWEGM-IMFBCOJGSA-D

MetaCyc CPD0-2239; BiGG phphhlipa

Formed in:
- ATP + heptosyl-phospho-heptosyl-heptosyl-kdo2-lipidA <=> ADP + H+ + phospho-heptosyl-phospho-heptosyl-heptosyl-kdo2-lipidA (rxn08709)
Consumed in:
- CMP-KDO + phospho-heptosyl-phospho-heptosyl-heptosyl-kdo2-lipidA => CMP + H+ + kdo-phospho-heptosyl-phospho-heptosyl-heptosyl-kdo2-lipidA (rxn08954)